Candidate Homo sapiens genes, from OCR of the figure and alias matching: GADD45B, MDM2, TP53, BAD, KLF4, BCL6, PTEN, SCO2

Caption: p53 activity is induced by many stress-related signals and is under the control of various transcriptional and post-transcriptional regulatory mechanisms. These include acetylation, methylation, phosphorylation and poly-ADP ribosylation, which have been implicated in the control of p53 nuclear versus cytoplasmic localization, as well as gene target selectivity. Phosphorylation of p53 at specific serine and threonine residues affects recognition by the ubiquitin (Ub) e3 ligase MDM2 and the related protein MDMX (also known as MDM4). Although the main function of MDM2 is to decrease p53 stability, MDM2 and MDMX can also suppress p53 transcriptional activity by competing with the acetyltransferase p300 for p53 binding. The role of p53 phosphorylation in vivo remains to be established, but the negative regulatory function of MDM2 and MDMX has been confirmed by mouse genetic models and by the use of small molecules, such as Nutlin-3, that block p53–MDM2 interactions. As MDM2 is one of the direct transcriptional targets of p53, the short and long arms of the negative feedback loop resulting from p53-dependent induction of MDM2 and MDM2-dependent suppression of p53 activity provide the basis for the oscillatory behaviour of the p53 pathway in response to DNA damage. For more detailed information on the p53 pathway, as well as the consequences of TP53 mutations not covered in this article, see REFS –,. AP1, activator protein 1; BAD, BcL-2-associated agonist of cell death; GADD45a, growth arrest and DNA-damage-inducible-a; KLF4, Kruppel-like factor 4; NF-κB, nuclear factor-κB; PGM, phosphoglycerate mutase; scO2, synthesis of cytochrome c oxidase 2; Tsc1, tuberous sclerosis 1.
Paper: Crosstalk of Notch with p53 and p63 in cancer growth control. G. Paolo Dotto. Nat Rev Cancer. 2009 Aug;9(8):587-595. PMC6059364, F2
Pathway figure: Crosstalk of Notch with p53 and p63 in cancer growth control
